Curated chemical-gene interactions, Comparative Toxicogenomics Database
Organism: organism not stated

The compound results in decreased activity of protein:
- ACHE (PMID 12721372)

Interactions in context:
- the compound inhibits the reaction [SLC22A2 protein results in increased uptake of 1-Methyl-4-phenylpyridinium] (PMID 20924140)
- the compound inhibits the reaction [SLC22A8 protein results in increased uptake of p-Aminohippuric Acid] (PMID 20924140)

Compound: Donepezil (MeSH D000077265)
